Organism: Homo sapiens

Regulation collected from pathway and interaction resources:
1. Binding partners, no direction known: IGHM [HPRD, SPIKE; PMID 7961773, 16713569]

Intercellular roles and location: ecm, extracellular, intracellular

Target: VPREB3
Identifier: Q9UKI3
Protein name: Pre-B lymphocyte protein 3